DOCK7
Type: protein
Organism: Homo sapiens
Identifier: Q96N67
Protein name: Dedicator of cytokinesis protein 7

Curated causal relations that act on it:
- NBEAL2 (Neurobeachin-like protein 2) up-regulates the activity of DOCK7 by binding.
  Evidence (PMID 29187380; Mus musculus, blood platelet): In summary, from 129 binding partners of Nbeal2 identified by mass spectrometry, we have confirmed the interaction of 3, Dock7, Sec16a, and Vac14, by different biochemical and cellular approaches Given the significant reduction of Dock7 levels and its altered localization in Nbeal2−/− platelets, we postulated that this canonical signaling pathway may be disrupted and set out to test this using control and Nbeal2−/− platelets.
- ERBB2 (Receptor tyrosine-protein kinase erbB-2) up-regulates DOCK7 by phosphorylation at Tyr1257 (METVPQLyDFTETHN).
  Evidence (PMID 18426980; Homo sapiens): We show that the nrg1 receptor erbb2 directly binds and activates dock7 by phosphorylating tyr-1118. thus, dock7 functions as an intracellular substrate for erbb2 to promote schwann cell migration. This provides an unanticipated mechanism through which ligand-dependent tyrosine phosphorylation can trigger the activation of rho gtpase-gefs of the dock180 family.